# acetyl-CoA:heparan-alpha-D-glucosaminide N-acetyltransferase
KEGG reaction R04466

Equation:
Acetyl-CoA + Heparan sulfate alpha-D-glucosaminide <=> CoA + Heparan sulfate N-acetyl-alpha-D-glucosaminide

Compounds:
* CoA (C00010, C21H36N7O16P3S)
* Acetyl-CoA (C00024, C23H38N7O17P3S)
* Heparan sulfate alpha-D-glucosaminide (C04384, C6H12NO5(C12H19NO19S3)n)
* Heparan sulfate N-acetyl-alpha-D-glucosaminide (C04649)

Substrate-product pairs:
* CoA / Acetyl-CoA (RC00004)
* Heparan sulfate alpha-D-glucosaminide / Heparan sulfate N-acetyl-alpha-D-glucosaminide (RC00166)

Enzymes:
* heparan-alpha-glucosaminide N-acetyltransferase (EC 2.3.1.78)

Cross-references:
* RHEA: 15128
